Ortholog: pre-mRNA-splicing factor MFAP1/SPP381
KEGG ortholog K13110
Symbol: MFAP1, SPP381

Functional classification
- KEGG Orthology (KO) > Brite Hierarchies > Protein families: genetic information processing > Spliceosome
- Spliceosome > Complex B > Other components > Complex B specific factors

Genes in model organisms
- Homo sapiens (human): MFAP1
- Mus musculus (house mouse): Mfap1b, Mfap1a
- Drosophila melanogaster (fruit fly): Mfap1
- Caenorhabditis elegans (nematode): mfap-1
- Arabidopsis thaliana (thale cress): AT4G08580, AT5G17900
- Rattus norvegicus (rat): Mfap1al1, Mfap1a
- Danio rerio (zebrafish): mfap1
- Schizosaccharomyces pombe (fission yeast): saf3
- Oryza sativa japonica (Japanese rice): 107279978, 4329017, 4329069

References
- Andersen DS and Tapon N. Drosophila MFAP1 is required for pre-mRNA processing and G2/M progression. J Biol Chem 283:31256-67 (2008) doi:10.1074/jbc.M803512200
